Organism: Picrophilus torridus (strain ATCC 700027 / DSM 9790 / JCM 10055 / NBRC 100828 / KAW 2/3)

Member: D-glyceraldehyde dehydrogenase (NADP(+)), gene PTO0332, UniProt Q6L285, EC 1.2.1.89
  D-glyceraldehyde + NADP(+) + H2O = (R)-glycerate + NADPH + 2 H(+) [RHEA:40163] PMID:16458304
  Regulation: Stable for 2 hours at 60 degrees Celsius but activity is decreased to less than 50 percent within 15 minutes at 70 degrees Celsius.
  Function: NADP-dependent dehydrogenase of the nED (non-phosphorylated Entner-Doudoroff) pathway with highest activity towards glyceraldehydes (e.g. D,L-glyceraldehyde and D-glyceraldehyde), to a lesser extent towards D,L-glyceraldehyde-3-phosphate and glycolaldehyde, but no activity towards aliphatic or aromatic aldehydes.
  Evidence for the pathway: curator inference (PMID:16458304)

Sub-pathway: pyruvate from D-glyceraldehyde 3-phosphate
Step 1 of 5: Glyceraldehyde-3-phosphate dehydrogenase, gene gap (PTO0742), UniProt Q6L125, EC 1.2.1.59
  D-glyceraldehyde 3-phosphate + phosphate + NADP(+) = (2R)-3-phospho-glyceroyl phosphate + NADPH + H(+) [RHEA:10296]
  D-glyceraldehyde 3-phosphate + phosphate + NAD(+) = (2R)-3-phospho-glyceroyl phosphate + NADH + H(+) [RHEA:10300]
  Location: Cytoplasm
  Evidence for the pathway: by sequence model
Step 2 of 5: Phosphoglycerate kinase, gene pgk (PTO1514), UniProt Q6KYV3, EC 2.7.2.3
  (2R)-3-phosphoglycerate + ATP = (2R)-3-phospho-glyceroyl phosphate + ADP [RHEA:14801]
  Location: Cytoplasm
  Evidence for the pathway: by sequence model
Step 3 of 5: 2,3-bisphosphoglycerate-independent phosphoglycerate mutase, gene apgM (PTO1271), UniProt Q6KZJ6, EC 5.4.2.12
  (2R)-2-phosphoglycerate = (2R)-3-phosphoglycerate [RHEA:15901]
  Function: Catalyzes the interconversion of 2-phosphoglycerate and 3-phosphoglycerate.
  Evidence for the pathway: by sequence model
Step 4 of 5: Enolase, gene eno (PTO1234), UniProt Q6KZN3, EC 4.2.1.11
  (2R)-2-phosphoglycerate = phosphoenolpyruvate + H2O [RHEA:10164]
  Cofactors: Mg(2+)
  Location: Cytoplasm. Secreted. Cell surface
  Evidence for the pathway: by sequence model

Pathway: glycolysis (carbohydrate degradation) in Picrophilus torridus (strain ATCC 700027 / DSM 9790 / JCM 10055 / NBRC 100828 / KAW 2/3).
